CP 265298
Cavia porcellus, Comparative Toxicogenomics Database, MeSH C118020

Interactions in context:
- CP 265298 binds to and results in decreased activity of CYSLTR1 protein (PMID 9934474)
